Curated chemical-gene interactions, Comparative Toxicogenomics Database (part 3 of 3)
Organism: Mus musculus

- the compound inhibits the reaction [1-Methyl-4-phenyl-1,2,3,6-tetrahydropyridine results in increased expression of TNK2 mRNA] (PMID 20230807)
- [the compound co-treated with 1-Methyl-4-phenyl-1,2,3,6-tetrahydropyridine] results in increased expression of TPH2 mRNA (PMID 20230807)
- the compound inhibits the reaction [1-Methyl-4-phenyl-1,2,3,6-tetrahydropyridine results in increased expression of TPH2 mRNA] (PMID 20230807)
- [the compound co-treated with 1-Methyl-4-phenyl-1,2,3,6-tetrahydropyridine] results in increased expression of TPP2 mRNA (PMID 20230807)
- the compound inhibits the reaction [1-Methyl-4-phenyl-1,2,3,6-tetrahydropyridine results in increased expression of TPP2 mRNA] (PMID 20230807)
- 3-(2,4-dichloro-5-methoxyphenyl)-2-sulfanyl-4(3H)-quinazolinone inhibits the reaction [the compound inhibits the reaction [2,2'-azobis(2-amidinopropane) results in increased phosphorylation of TRP53 protein]] (PMID 30555576)
- 3-methyladenine inhibits the reaction [the compound inhibits the reaction [2,2'-azobis(2-amidinopropane) results in increased phosphorylation of TRP53 protein]] (PMID 30555576)
- the compound inhibits the reaction [2,2'-azobis(2-amidinopropane) results in increased phosphorylation of TRP53 protein] (PMID 30555576)
- the compound results in increased phosphorylation of and results in increased activity of TRP53 protein (PMID 12907610)
- [the compound co-treated with 1-Methyl-4-phenyl-1,2,3,6-tetrahydropyridine] results in decreased expression of TSC22D1 mRNA (PMID 20230807)
- the compound inhibits the reaction [1-Methyl-4-phenyl-1,2,3,6-tetrahydropyridine results in increased expression of TSC22D1 mRNA] (PMID 20230807)
- [the compound co-treated with coclaurine co-treated with aegeline co-treated with higenamine co-treated with Yohimbine co-treated with Hydrolyzable Tannins] results in increased expression of TXNRD1 mRNA (PMID 28843594)
- the compound affects the reaction [1-Methyl-4-phenyl-1,2,3,6-tetrahydropyridine results in increased expression of UBB mRNA] (PMID 20230807)
- [the compound co-treated with 1-Methyl-4-phenyl-1,2,3,6-tetrahydropyridine] results in increased expression of UBB mRNA (PMID 20230807)
- [the compound co-treated with 1-Methyl-4-phenyl-1,2,3,6-tetrahydropyridine] results in increased expression of UBC mRNA (PMID 20230807)
- the compound inhibits the reaction [1-Methyl-4-phenyl-1,2,3,6-tetrahydropyridine results in decreased expression of UBC mRNA] (PMID 20230807)
- [the compound co-treated with 1-Methyl-4-phenyl-1,2,3,6-tetrahydropyridine] results in decreased expression of UBE2D2 mRNA (PMID 20230807)
- the compound inhibits the reaction [1-Methyl-4-phenyl-1,2,3,6-tetrahydropyridine results in decreased expression of UBE2D2 mRNA] (PMID 20230807)
- [the compound co-treated with 1-Methyl-4-phenyl-1,2,3,6-tetrahydropyridine] results in decreased expression of UCHL1 mRNA (PMID 20230807)
- the compound inhibits the reaction [1-Methyl-4-phenyl-1,2,3,6-tetrahydropyridine results in decreased expression of UCHL1 mRNA] (PMID 20230807)
- [the compound co-treated with 1-Methyl-4-phenyl-1,2,3,6-tetrahydropyridine] results in increased expression of UROS mRNA (PMID 20230807)
- the compound inhibits the reaction [1-Methyl-4-phenyl-1,2,3,6-tetrahydropyridine results in decreased expression of UROS mRNA] (PMID 20230807)
- [the compound co-treated with bisphenol A] results in decreased expression of VEGFA mRNA (PMID 31756439)
- [the compound co-treated with bisphenol A] results in decreased expression of VEGFA protein (PMID 31756439)
- [the compound co-treated with 1-Methyl-4-phenyl-1,2,3,6-tetrahydropyridine] results in increased expression of VPS41 mRNA (PMID 20230807)
- the compound inhibits the reaction [1-Methyl-4-phenyl-1,2,3,6-tetrahydropyridine results in increased expression of VPS41 mRNA] (PMID 20230807)
- [the compound co-treated with 1-Methyl-4-phenyl-1,2,3,6-tetrahydropyridine] results in increased expression of WBP4 mRNA (PMID 20230807)
- the compound inhibits the reaction [1-Methyl-4-phenyl-1,2,3,6-tetrahydropyridine results in increased expression of WBP4 mRNA] (PMID 20230807)

Effects on cell and tissue processes:
- [the compound co-treated with bisphenol A] results in decreased allantois development, in Embryo, Mammalian (PMID 31756439)
- [the compound co-treated with Cisplatin] results in increased apoptotic DNA fragmentation, in T-Lymphocytes, Cell Line, Tumor (PMID 9098629)
- the compound results in increased apoptotic DNA fragmentation, in Epidermis, Cell Line (PMID 12907610)
- ATG7 mutant form inhibits the reaction [the compound results in increased apoptotic process], in Embryo, Mammalian, Fibroblasts (PMID 21081844)
- the compound affects apoptotic process, in Epidermis (PMID 17664435, 18179623, 21505179)
- [the compound co-treated with bisphenol A] results in decreased apoptotic process, in Embryo, Mammalian, Placenta (PMID 31756439)
- [the compound co-treated with Cisplatin] results in increased apoptotic process, in T-Lymphocytes, Cell Line, Tumor (PMID 9098629)
- the compound results in increased apoptotic process, in Skin (PMID 12205293, 21561856)
- the compound results in increased apoptotic process, in Epidermis, Cell Line (PMID 12907610)
- the compound results in increased apoptotic process, in Epidermis (PMID 17188726)
- the compound results in increased apoptotic process, in Embryo, Mammalian, Fibroblasts (PMID 21081844)
- the compound results in increased apoptotic process, in Lung (PMID 17145898)
- TRP53 protein affects the reaction [the compound results in increased apoptotic process], in Epidermis, Cell Line (PMID 12907610)
- ATG7 mutant form inhibits the reaction [the compound results in increased autophagy], in Embryo, Mammalian, Fibroblasts (PMID 21081844)
- the compound results in increased autophagy, in Embryo, Mammalian, Fibroblasts (PMID 21081844)
- [the compound co-treated with bisphenol A] results in decreased brain development, in Embryo, Mammalian, Rhombencephalon (PMID 31756439)
- [the compound co-treated with bisphenol A] results in decreased brain development, in Embryo, Mammalian, Mesencephalon (PMID 31756439)
- [the compound co-treated with bisphenol A] results in decreased brain development, in Embryo, Mammalian, Prosencephalon (PMID 31756439)
- the compound inhibits the reaction [Nicotine affects calcium-mediated signaling], in Vas Deferens (PMID 11566509)
- the compound results in increased calcium-mediated signaling, in Myoblasts, Cell Line (PMID 18172213)
- Tetrachlorodibenzodioxin promotes the reaction [the compound results in increased calcium-mediated signaling], in Myoblasts, Cell Line (PMID 18172213)
- the compound results in decreased carnitine transmembrane transport, in Muscle, Skeletal, Myoblasts, Cell Line (PMID 28298333)
- [the compound results in decreased carnitine transmembrane transport] which results in decreased uptake of Carnitine, in Muscle, Skeletal, Myoblasts, Cell Line (PMID 28298333)
- dorsomorphin inhibits the reaction [the compound results in decreased carnitine transmembrane transport], in Muscle, Skeletal, Myoblasts, Cell Line (PMID 28298333)
- dorsomorphin inhibits the reaction [[the compound results in decreased carnitine transmembrane transport] which results in decreased uptake of Carnitine], in Muscle, Skeletal, Myoblasts, Cell Line (PMID 28298333)
- the compound inhibits the reaction [Cisplatin results in decreased cell cycle], in T-Lymphocytes, Cell Line, Tumor (PMID 9098629)
- the compound inhibits the reaction [Doxorubicin results in decreased cell cycle], in Leukocytes, Cell Line, Tumor (PMID 3756902)
- the compound inhibits the reaction [Nitracrine results in decreased cell cycle], in Lymphocytes, Cell Line, Tumor (PMID 12101394)
- the compound inhibits the reaction [valrubicin results in decreased cell cycle], in Leukocytes, Cell Line, Tumor (PMID 3756902)
- the compound results in decreased cell cycle, in Epidermis, Cell Line (PMID 15126379)
- the compound promotes the reaction [Nitracrine results in decreased cell death], in Lymphocytes, Cell Line, Tumor (PMID 12101394)
- [the compound results in decreased susceptibility to Doxorubicin] which results in decreased cell death, in Leukocytes, Cell Line, Tumor (PMID 3756902)
- [the compound results in decreased susceptibility to valrubicin] which results in decreased cell death, in Leukocytes, Cell Line, Tumor (PMID 3756902)
- Trifluoperazine inhibits the reaction [[the compound results in decreased susceptibility to Doxorubicin] which results in decreased cell death], in Leukocytes, Cell Line, Tumor (PMID 3756902)
- Trifluoperazine inhibits the reaction [[the compound results in decreased susceptibility to valrubicin] which results in decreased cell death], in Leukocytes, Cell Line, Tumor (PMID 3756902)
- [the compound co-treated with Doxorubicin] inhibits the reaction [Methylcholanthrene results in increased cell growth], in Subcutaneous Tissue (PMID 36807623)
- the compound inhibits the reaction [Methylcholanthrene results in increased cell growth], in Subcutaneous Tissue (PMID 36807623)
- the compound promotes the reaction [Doxorubicin results in decreased cell growth], in Skin, Cell Line, Tumor (PMID 36807623)
- the compound results in decreased cell growth, in Skin, Cell Line, Tumor (PMID 36807623)
- Doxorubicin promotes the reaction [the compound results in decreased cell growth], in Skin, Cell Line, Tumor (PMID 36807623)
- the compound results in decreased cell population proliferation, in Epidermis, Cell Line (PMID 15126379)
- the compound results in decreased cell population proliferation, in Lung (PMID 17145898)
- [arsenite co-treated with the compound] affects cellular calcium ion homeostasis, in Myoblasts, Cytosol (PMID 35964836)
- [arsenite co-treated with the compound] affects cellular calcium ion homeostasis, in Myoblasts, Mitochondria (PMID 35964836)
- [[arsenite co-treated with the compound] affects cellular calcium ion homeostasis] which results in increased abundance of Calcium, in Myoblasts, Cytosol (PMID 35964836)
- [[arsenite co-treated with the compound] affects cellular calcium ion homeostasis] which results in increased abundance of Calcium, in Myoblasts, Mitochondria (PMID 35964836)
- the compound affects cellular calcium ion homeostasis, in Muscle Fibers, Skeletal, Cell Line (PMID 34453993)
- Ryanodine affects the reaction [the compound affects cellular calcium ion homeostasis], in Muscle Fibers, Skeletal, Cell Line (PMID 34453993)
- Ryanodine inhibits the reaction [[[arsenite co-treated with the compound] affects cellular calcium ion homeostasis] which results in increased abundance of Calcium], in Myoblasts, Cytosol (PMID 35964836)
- Ryanodine inhibits the reaction [[[arsenite co-treated with the compound] affects cellular calcium ion homeostasis] which results in increased abundance of Calcium], in Myoblasts, Mitochondria (PMID 35964836)
- [arsenite co-treated with the compound] results in increased DNA catabolic process, endonucleolytic, in Myoblasts, Cell Line, Cell Nucleus (PMID 35964836)
- Ryanodine inhibits the reaction [[arsenite co-treated with the compound] results in increased DNA catabolic process, endonucleolytic], in Myoblasts, Cell Line, Cell Nucleus (PMID 35964836)
- [the compound co-treated with bisphenol A] affects embryo development, in Embryo, Mammalian (PMID 31756439)
- [the compound co-treated with bisphenol A] affects embryonic forelimb morphogenesis, in Embryo, Mammalian (PMID 31756439)
- [the compound co-treated with bisphenol A] results in decreased embryonic hindlimb morphogenesis, in Embryo, Mammalian (PMID 31756439)
- 3-(2,4-dichloro-5-methoxyphenyl)-2-sulfanyl-4(3H)-quinazolinone inhibits the reaction [[the compound results in decreased response to UV] which results in decreased epidermis morphogenesis], in Skin (PMID 30555576)
- 3-methyladenine inhibits the reaction [[the compound results in decreased response to UV] which results in decreased epidermis morphogenesis], in Skin (PMID 30555576)
- [the compound results in decreased response to UV] which results in decreased epidermis morphogenesis, in Skin (PMID 30555576)
- [the compound co-treated with Ephedrine] results in increased glycerol transmembrane transport, in NIH 3T3 Cells, Adipocytes, Cell Line (PMID 2307116)
- [[the compound co-treated with Ephedrine] results in increased glycerol transmembrane transport] which results in increased secretion of Glycerol, in NIH 3T3 Cells, Adipocytes, Cell Line (PMID 2307116)
- [the compound co-treated with bisphenol A] results in decreased heart development, in Embryo, Mammalian, Heart Ventricles (PMID 31756439)
- the compound promotes the reaction [Norepinephrine results in increased lipid catabolic process], in Adipocytes (PMID 10094584)
- 3-(2,4-dichloro-5-methoxyphenyl)-2-sulfanyl-4(3H)-quinazolinone inhibits the reaction [[the compound results in decreased response to UV] which results in decreased lipid oxidation], in Skin (PMID 30555576)
- 3-(2,4-dichloro-5-methoxyphenyl)-2-sulfanyl-4(3H)-quinazolinone inhibits the reaction [[[the compound results in decreased response to UV] which results in decreased lipid oxidation] which results in decreased abundance of 4-hydroxy-2-nonenal], in Skin (PMID 30555576)
- 3-(2,4-dichloro-5-methoxyphenyl)-2-sulfanyl-4(3H)-quinazolinone inhibits the reaction [[[the compound results in decreased response to UV] which results in decreased lipid oxidation] which results in decreased abundance of Malondialdehyde], in Skin (PMID 30555576)
- 3-methyladenine inhibits the reaction [[the compound results in decreased response to UV] which results in decreased lipid oxidation], in Skin (PMID 30555576)
- 3-methyladenine inhibits the reaction [[[the compound results in decreased response to UV] which results in decreased lipid oxidation] which results in decreased abundance of 4-hydroxy-2-nonenal], in Skin (PMID 30555576)
- 3-methyladenine inhibits the reaction [[[the compound results in decreased response to UV] which results in decreased lipid oxidation] which results in decreased abundance of Malondialdehyde], in Skin (PMID 30555576)
- [the compound results in decreased response to UV] which results in decreased lipid oxidation, in Skin (PMID 30555576)
- [[the compound results in decreased response to UV] which results in decreased lipid oxidation] which results in decreased abundance of 4-hydroxy-2-nonenal, in Skin (PMID 30555576)
- [[the compound results in decreased response to UV] which results in decreased lipid oxidation] which results in decreased abundance of Malondialdehyde, in Skin (PMID 30555576)
- the compound inhibits the reaction [2,2'-azobis(2-amidinopropane) results in increased negative regulation of cell population proliferation], in NIH 3T3 Cells (PMID 30555576)
- the compound results in increased negative regulation of cellular metabolic process, in 3T3-L1 Cells (PMID 30098389)
- [the compound co-treated with bisphenol A] results in decreased neural tube development, in Embryo, Mammalian, Tail (PMID 31756439)
- the compound inhibits the reaction [lipopolysaccharide, Escherichia coli O111 B4 results in increased nitric oxide biosynthetic process], in Macrophages, Cell Line, Transformed (PMID 26852703)
- [the compound co-treated with bisphenol A] results in decreased otic vesicle development, in Embryo, Mammalian (PMID 31756439)
- 3-(2,4-dichloro-5-methoxyphenyl)-2-sulfanyl-4(3H)-quinazolinone inhibits the reaction [the compound inhibits the reaction [2,2'-azobis(2-amidinopropane) results in increased oxidative stress-induced premature senescence]], in NIH 3T3 Cells (PMID 30555576)
- 3-(2,4-dichloro-5-methoxyphenyl)-2-sulfanyl-4(3H)-quinazolinone inhibits the reaction [the compound inhibits the reaction [[2,2'-azobis(2-amidinopropane) results in increased oxidative stress-induced premature senescence] which results in increased expression of GLB1 protein]], in NIH 3T3 Cells (PMID 30555576)
- 3-methyladenine inhibits the reaction [the compound inhibits the reaction [2,2'-azobis(2-amidinopropane) results in increased oxidative stress-induced premature senescence]], in NIH 3T3 Cells (PMID 30555576)
- 3-methyladenine inhibits the reaction [the compound inhibits the reaction [[2,2'-azobis(2-amidinopropane) results in increased oxidative stress-induced premature senescence] which results in increased expression of GLB1 protein]], in NIH 3T3 Cells (PMID 30555576)
- the compound inhibits the reaction [2,2'-azobis(2-amidinopropane) results in increased oxidative stress-induced premature senescence], in NIH 3T3 Cells (PMID 30555576)
- the compound inhibits the reaction [[2,2'-azobis(2-amidinopropane) results in increased oxidative stress-induced premature senescence] which results in increased expression of GLB1 protein], in NIH 3T3 Cells (PMID 30555576)
- the compound results in increased peptidyl-tyrosine modification, in 3T3-L1 Cells (PMID 30098389)
- 3-(2,4-dichloro-5-methoxyphenyl)-2-sulfanyl-4(3H)-quinazolinone inhibits the reaction [the compound results in increased positive regulation of autophagosome assembly], in NIH 3T3 Cells (PMID 30555576)
- 3-(2,4-dichloro-5-methoxyphenyl)-2-sulfanyl-4(3H)-quinazolinone inhibits the reaction [the compound results in increased positive regulation of autophagosome assembly], in Skin (PMID 30555576)
- 3-methyladenine inhibits the reaction [the compound results in increased positive regulation of autophagosome assembly], in NIH 3T3 Cells (PMID 30555576)
- 3-methyladenine inhibits the reaction [the compound results in increased positive regulation of autophagosome assembly], in Skin (PMID 30555576)
- the compound results in increased positive regulation of autophagosome assembly, in NIH 3T3 Cells (PMID 30555576)
- the compound results in increased positive regulation of autophagosome assembly, in Skin (PMID 30555576)
- the compound results in increased positive regulation of calcium-mediated signaling, in Myocytes, Cardiac (PMID 29394407)
- CTNNB1 protein promotes the reaction [the compound results in increased positive regulation of calcium-mediated signaling], in Myocytes, Cardiac (PMID 29394407)
- the compound results in increased positive regulation of cell death, in 3T3-L1 Cells (PMID 30098389)
- the compound results in increased positive regulation of cytosolic calcium ion concentration, in Muscle, Skeletal, Myoblasts, Cell Line (PMID 28298333)
- Dantrolene inhibits the reaction [the compound results in increased positive regulation of cytosolic calcium ion concentration], in Muscle, Skeletal, Myoblasts, Cell Line (PMID 28298333)
- [the compound co-treated with coclaurine co-treated with aegeline co-treated with higenamine co-treated with Yohimbine co-treated with Hydrolyzable Tannins] results in decreased positive regulation of multicellular organism growth (PMID 28843594)
- 3-(2,4-dichloro-5-methoxyphenyl)-2-sulfanyl-4(3H)-quinazolinone inhibits the reaction [[the compound results in decreased response to UV] which results in decreased protein oxidation], in Skin (PMID 30555576)
- 3-methyladenine inhibits the reaction [[the compound results in decreased response to UV] which results in decreased protein oxidation], in Skin (PMID 30555576)
- [the compound results in decreased response to UV] which results in decreased protein oxidation, in Skin (PMID 30555576)
- the compound results in increased protein oxidation, in 3T3-L1 Cells (PMID 30098389)
- [arsenite co-treated with the compound] affects reactive oxygen species metabolic process, in Myoblasts, Mitochondria (PMID 35964836)
- [[arsenite co-treated with the compound] affects reactive oxygen species metabolic process] which results in increased abundance of Reactive Oxygen Species, in Myoblasts, Mitochondria (PMID 35964836)
- Ryanodine inhibits the reaction [[[arsenite co-treated with the compound] affects reactive oxygen species metabolic process] which results in increased abundance of Reactive Oxygen Species], in Myoblasts, Mitochondria (PMID 35964836)
- the compound affects regulation of gastrulation, in Embryoid Bodies, Embryonal Carcinoma Stem Cells (PMID 28184906)
- the compound results in decreased regulation of membrane potential, in Oviducts, Muscle, Smooth (PMID 21615388)
- Glyburide inhibits the reaction [the compound results in decreased regulation of membrane potential], in Oviducts, Muscle, Smooth (PMID 21615388)
- [the compound co-treated with coclaurine co-treated with aegeline co-treated with higenamine co-treated with Yohimbine co-treated with Hydrolyzable Tannins] affects regulation of organ growth, in Liver (PMID 28843594)
- [the compound co-treated with coclaurine co-treated with aegeline co-treated with higenamine co-treated with Yohimbine co-treated with Hydrolyzable Tannins] affects regulation of organ growth, in Kidney (PMID 28843594)
- the compound results in increased response to antidepressant (PMID 29107002, 29882086)
- [the compound results in increased response to antidepressant] which results in increased susceptibility to agomelatine (PMID 29882086)
- [the compound results in increased response to antidepressant] which results in increased susceptibility to Citalopram (PMID 29107002)
- [the compound results in increased response to antidepressant] which results in increased susceptibility to Fluoxetine (PMID 29107002)
- [the compound results in increased response to antidepressant] which results in increased susceptibility to Mianserin (PMID 29882086)
- the compound promotes the reaction [N-Methyl-3,4-methylenedioxyamphetamine affects response to toxic substance], in Neurons, Cell Line (PMID 24211539)
- 3-(2,4-dichloro-5-methoxyphenyl)-2-sulfanyl-4(3H)-quinazolinone inhibits the reaction [the compound results in decreased response to UV], in Skin (PMID 30555576)
- 3-(2,4-dichloro-5-methoxyphenyl)-2-sulfanyl-4(3H)-quinazolinone inhibits the reaction [[the compound results in decreased response to UV] which results in decreased expression of CDKN1A protein], in Skin (PMID 30555576)
- 3-(2,4-dichloro-5-methoxyphenyl)-2-sulfanyl-4(3H)-quinazolinone inhibits the reaction [[the compound results in decreased response to UV] which results in decreased phosphorylation of TRP53 protein], in Skin (PMID 30555576)
- 3-(2,4-dichloro-5-methoxyphenyl)-2-sulfanyl-4(3H)-quinazolinone inhibits the reaction [[the compound results in decreased response to UV] which results in decreased stress-induced premature senescence], in Skin (PMID 30555576)
- 3-(2,4-dichloro-5-methoxyphenyl)-2-sulfanyl-4(3H)-quinazolinone inhibits the reaction [[[the compound results in decreased response to UV] which results in decreased stress-induced premature senescence] which results in decreased expression of GLB1 protein], in Skin (PMID 30555576)
- 3-(2,4-dichloro-5-methoxyphenyl)-2-sulfanyl-4(3H)-quinazolinone inhibits the reaction [[the compound results in decreased response to UV] which results in increased expression of SIRT3 protein], in Skin (PMID 30555576)
- 3-methyladenine inhibits the reaction [the compound results in decreased response to UV], in Skin (PMID 30555576)
- 3-methyladenine inhibits the reaction [[the compound results in decreased response to UV] which results in decreased expression of CDKN1A protein], in Skin (PMID 30555576)
- 3-methyladenine inhibits the reaction [[the compound results in decreased response to UV] which results in decreased phosphorylation of TRP53 protein], in Skin (PMID 30555576)
- 3-methyladenine inhibits the reaction [[the compound results in decreased response to UV] which results in decreased stress-induced premature senescence], in Skin (PMID 30555576)
- 3-methyladenine inhibits the reaction [[[the compound results in decreased response to UV] which results in decreased stress-induced premature senescence] which results in decreased expression of GLB1 protein], in Skin (PMID 30555576)
- 3-methyladenine inhibits the reaction [[the compound results in decreased response to UV] which results in increased expression of SIRT3 protein], in Skin (PMID 30555576)
- the compound results in decreased response to UV, in Skin (PMID 30555576)
- [the compound results in decreased response to UV] which results in decreased expression of CDKN1A protein, in Skin (PMID 30555576)
- [the compound results in decreased response to UV] which results in decreased phosphorylation of TRP53 protein, in Skin (PMID 30555576)
- [the compound results in decreased response to UV] which results in decreased stress-induced premature senescence, in Skin (PMID 30555576)
- [[the compound results in decreased response to UV] which results in decreased stress-induced premature senescence] which results in decreased expression of GLB1 protein, in Skin (PMID 30555576)
- [the compound results in decreased response to UV] which results in increased expression of SIRT3 protein, in Skin (PMID 30555576)
- [the compound co-treated with bisphenol A] affects somite development, in Embryo, Mammalian, Branchial Region (PMID 31756439)
- [the compound co-treated with bisphenol A] results in decreased specification of segmental identity, mandibular segment, in Embryo, Mammalian, Branchial Region (PMID 31756439)
- [the compound co-treated with bisphenol A] results in decreased specification of segmental identity, maxillary segment, in Embryo, Mammalian, Branchial Region (PMID 31756439)
- the compound promotes the reaction [Doxorubicin results in increased T cell migration], in Skin, Cell Line, Tumor (PMID 36807623)
- the compound results in increased T cell migration, in Skin, Cell Line, Tumor (PMID 36807623)
- Doxorubicin promotes the reaction [the compound results in increased T cell migration], in Skin, Cell Line, Tumor (PMID 36807623)
- [the compound co-treated with bisphenol A] results in decreased vasculogenesis, in Embryo, Mammalian, Yolk Sac (PMID 31756439)
- [the compound co-treated with bisphenol A] results in decreased visual system development, in Embryo, Mammalian (PMID 31756439)

Compound: Caffeine (MeSH D002110)
